Regulon: ModE regulon
Organism: Caulobacter sp. K31
Source: RegPrecise 3
Regulator type: Transcription factor
Regulation mode: repressor (activator)
Size: 3 genes in 3 operons
Method: comparative genomics reconstruction; positions are relative to the first gene's start codon
Biological process: Molybdenum homeostasis
Effector: Molybdate
Regulator family: ModE
Regulator locus tag: Caul_2731
Regulog: ModE - Caulobacterales

Regulated operons:
Operon modB
  Site: TTATGTAGTCAAGATACATAT at -102 (score 5.4)
  modB (Caul_2732): Molybdate ABC transporter, permease protein
Operon modE
  Site: ATATGTATCTTGACTACATAA at -64 (score 5.4)
  modE (Caul_2731): Molybdate-responsive transcriptional regulator ModE
Operon modA
  Site: TTAGGCACTTGAACTACATAA at -89 (score 6.5)
  modA (Caul_1837): Molybdate ABC transporter, permease protein
